Organism: Nitrosococcus oceani (strain ATCC 19707 / BCRC 17464 / JCM 30415 / NCIMB 11848 / C-107)

Sub-pathway: (S)-dihydroorotate from bicarbonate
Step 2 of 3: Aspartate carbamoyltransferase catalytic subunit, gene pyrB (Noc_0365), UniProt Q3JE55, EC 2.1.3.2
  carbamoyl phosphate + L-aspartate = N-carbamoyl-L-aspartate + phosphate + H(+) [RHEA:20013]
  Evidence for the pathway: by sequence model
Step 3 of 3: Dihydroorotase, gene pyrC (Noc_2521), UniProt Q3J872, EC 3.5.2.3
  (S)-dihydroorotate + H2O = N-carbamoyl-L-aspartate + H(+) [RHEA:24296]
  Cofactors: Zn(2+)
  Function: Catalyzes the reversible cyclization of carbamoyl aspartate to dihydroorotate.
  Evidence for the pathway: by sequence model

Sub-pathway: UMP from orotate
Step 1 of 2: Orotate phosphoribosyltransferase, gene pyrE (Noc_2998), UniProt Q3J6V6, EC 2.4.2.10
  orotidine 5'-phosphate + diphosphate = orotate + 5-phospho-alpha-D-ribose 1-diphosphate [RHEA:10380]
  Cofactors: Mg(2+)
  Evidence for the pathway: by sequence model
Step 2 of 2: Orotidine 5'-phosphate decarboxylase, gene pyrF (Noc_2353), UniProt Q3J8N5, EC 4.1.1.23
  orotidine 5'-phosphate + H(+) = UMP + CO2 [RHEA:11596]
  Evidence for the pathway: by sequence model

Pathway: UMP biosynthesis via de novo pathway (pyrimidine metabolism) in Nitrosococcus oceani (strain ATCC 19707 / BCRC 17464 / JCM 30415 / NCIMB 11848 / C-107).
